Curated chemical-gene interactions, Comparative Toxicogenomics Database
Organism: organism not stated

The compound binds to protein:
- CREB1 (PMID 40819643)

Compound: salvianolic acid B (MeSH C076944)
